Organism: Saccharomyces cerevisiae S288C
Source: CYC2008 curated catalogue

Subunits:
- GLC7
- REG2

Method: Affinity Capture-Western,Two-hybrid
References: PMID 8649403

Complex: Reg2p/Glc7p complex